Fur family transcriptional regulator, stress-responsive regulator
KEGG ortholog K22297
Symbol: furA

Functional classification:
KEGG Orthology (KO) > Brite Hierarchies > Protein families: genetic information processing > Transcription factors
Transcription factors > Prokaryotic type > Helix-turn-helix > Fur family

Genes in model organisms:
Mycobacterium tuberculosis H37Rv: furA

Cross-references:
COG: COG0735

References:
Pym AS et al. Regulation of catalase-peroxidase (KatG) expression, isoniazid sensitivity and virulence by furA of Mycobacterium tuberculosis. Mol Microbiol 40:879-89 (2001) PMID:11401695
